Left side:
- 4beta-carboxyl motiol [4β-carboxyl motiol]: CHEBI:231459; formula C30H47O3, charge -1; SMILES CC(C)[C@H]1CC[C@@H]2[C@]1(C)CC[C@]1(C)C3=CC[C@@H]4[C@](C)(CC[C@H](O)[C@@]4(C)C(=O)[O-])[C@H]3CC[C@@]21C
- 4 x reduced [NADPH--hemoprotein reductase]: GENERIC:11964; reactive part FMNH2 (CHEBI:57618)
- 4 x O2 [dioxygen]: CHEBI:15379; formula O2, charge 0; SMILES O=O
Right side:
- 2-deoxypolytolypin [2-deoxypolytolypin(2−)]: CHEBI:231462; formula C30H44O6, charge -2; SMILES CC(C)[C@H]1CC[C@@H]2[C@]1(C)CC[C@]1(C)C3=CC[C@H]4[C@](C)(C(=O)[O-])[C@@H](O)C[C@@H](O)[C@]4(C(=O)[O-])[C@H]3CC[C@@]21C
- 4 x oxidized [NADPH--hemoprotein reductase]: GENERIC:11965; reactive part FMN (CHEBI:58210)
- 5 x H2O [water]: CHEBI:15377; formula H2O, charge 0; SMILES O
- 5 x H(+) [hydron]: CHEBI:15378; formula H, charge 1; SMILES [H+]
Reaction SMILES (left to right): [H][C@@]12CC[C@H](C(C)C)[C@@]1(C)CC[C@]1(C)/C3=C/C[C@]4([H])[C@](C)(CC[C@H](O)[C@@]4(C)C(=O)[O-])[C@@]3([H])CC[C@@]21C.CC1=C(C)C=C2C(=C1)NC1=C(NC(=O)NC1=O)N2C[C@H](O)[C@H](O)[C@H](O)COP(=O)([O-])[O-].CC1=C(C)C=C2C(=C1)NC1=C(NC(=O)NC1=O)N2C[C@H](O)[C@H](O)[C@H](O)COP(=O)([O-])[O-].CC1=C(C)C=C2C(=C1)NC1=C(NC(=O)NC1=O)N2C[C@H](O)[C@H](O)[C@H](O)COP(=O)([O-])[O-].CC1=C(C)C=C2C(=C1)NC1=C(NC(=O)NC1=O)N2C[C@H](O)[C@H](O)[C@H](O)COP(=O)([O-])[O-].O=O.O=O.O=O.O=O>>[H][C@@]12CC[C@H](C(C)C)[C@@]1(C)CC[C@]1(C)/C3=C/C[C@]4([H])[C@](C(=O)[O-])([C@H](O)C[C@H](O)[C@@]4(C)C(=O)[O-])[C@@]3([H])CC[C@@]21C.CC1=C(C)C=C2C(=C1)/N=C1/C(=O)[N-]C(=O)N=C1N2C[C@H](O)[C@H](O)[C@H](O)COP(=O)([O-])[O-].CC1=C(C)C=C2C(=C1)/N=C1/C(=O)[N-]C(=O)N=C1N2C[C@H](O)[C@H](O)[C@H](O)COP(=O)([O-])[O-].CC1=C(C)C=C2C(=C1)/N=C1/C(=O)[N-]C(=O)N=C1N2C[C@H](O)[C@H](O)[C@H](O)COP(=O)([O-])[O-].CC1=C(C)C=C2C(=C1)/N=C1/C(=O)[N-]C(=O)N=C1N2C[C@H](O)[C@H](O)[C@H](O)COP(=O)([O-])[O-].[H]O[H].[H]O[H].[H]O[H].[H]O[H].[H]O[H].[H+].[H+].[H+].[H+].[H+]
Status: approved, chemically balanced.

Enzymes curated in Swiss-Prot (1 proteins, 1 organisms):
- Polytolypa hystricis (strain UAMH7299): polE, Cytochrome P450 monooxygenase polE (A0A2B7YEF7; physiological direction left-to-right; experimental; PMID:36602159)

Literature: PMID:36602159

These participants make up RHEA:80231: 4beta-carboxyl motiol + 4 reduced [NADPH--hemoprotein reductase] + 4 O2 = 2-deoxypolytolypin + 4 oxidized [NADPH--hemoprotein reductase] + 5 H2O + 5 H(+)
